Organism: Saccharomyces cerevisiae S288C
Source: Saccharomyces Genome Database

Targets (20):
- RDN25-1, 25S ribosomal RNA: microarray RNA expression level
- YBR116C: microarray RNA expression level
- PHO89 (YBR296C), Pho89p: microarray RNA expression level
- FUS1 (YCL027W), Fus1p: microarray RNA expression level
- HSP30 (YCR021C), Hsp30p: microarray RNA expression level
- TOM1 (YDR457W), E3 ubiquitin-protein ligase TOM1: microarray RNA expression level
- FAA2 (YER015W), medium-chain fatty acid-CoA ligase FAA2: microarray RNA expression level
- GEP7 (YGL057C), Gep7p: microarray RNA expression level
- TRS65 (YGR166W), Trs65p: microarray RNA expression level
- PUS6 (YGR169C), pseudouridine synthase PUS6: microarray RNA expression level
- SLH1 (YGR271W), RNA helicase: microarray RNA expression level
- SPL2 (YHR136C), Spl2p: chromatin immunoprecipitation-chip
- ARO9 (YHR137W), aromatic-amino-acid:2-oxoglutarate transaminase: chromatin immunoprecipitation-chip
- TAO3 (YIL129C), Tao3p: microarray RNA expression level
- YKL177W: microarray RNA expression level
- STE3 (YKL178C), Ste3p: microarray RNA expression level
- MET17 (YLR303W), bifunctional cysteine synthase/O-acetylhomoserine aminocarboxypropyltransferase MET17: microarray RNA expression level
- YOR102W: microarray RNA expression level
- ORT1 (YOR130C), Ort1p: microarray RNA expression level
- GET4 (YOR164C), protein GET4: microarray RNA expression level

Regulator: ARO80
Regulator gene: YDR421W, Aro80p
